Left side:
- (3E,7Z,10Z)-hexadecatrienoyl-CoA [(3E,7Z,10Z)-hexadecatrienoyl-CoA(4−)]: CHEBI:233784; formula C37H56N7O17P3S, charge -4; SMILES CCCCC/C=C\C/C=C\CC/C=C/CC(=O)SCCNC(=O)CCNC(=O)[C@H](O)C(C)(C)COP(=O)([O-])OP(=O)([O-])OC[C@H]1O[C@@H](n2cnc3c(N)ncnc32)[C@H](O)[C@@H]1OP(=O)([O-])[O-]
Right side:
- (2E,7Z,10Z)-hexadecatrienoyl-CoA [(2E,7Z,10Z)-hexadecatrienoyl-CoA(4−)]: CHEBI:233785; formula C37H56N7O17P3S, charge -4; SMILES CCCCC/C=C\C/C=C\CCC/C=C/C(=O)SCCNC(=O)CCNC(=O)[C@H](O)C(C)(C)COP(=O)([O-])OP(=O)([O-])OC[C@H]1O[C@@H](n2cnc3c(N)ncnc32)[C@H](O)[C@@H]1OP(=O)([O-])[O-]
Reaction SMILES (left to right): CCCCC/C=C\C/C=C\CC/C=C/CC(=O)SCCNC(=O)CCNC(=O)[C@H](O)C(C)(C)COP(=O)([O-])OP(=O)([O-])OC[C@H]1O[C@@H](N2C=NC3=C2N=CN=C3N)[C@H](O)[C@@H]1OP(=O)([O-])[O-]>>CCCCC/C=C\C/C=C\CCC/C=C/C(=O)SCCNC(=O)CCNC(=O)[C@H](O)C(C)(C)COP(=O)([O-])OP(=O)([O-])OC[C@H]1O[C@@H](N2C=NC3=C2N=CN=C3N)[C@H](O)[C@@H]1OP(=O)([O-])[O-]
Status: preliminary, chemically balanced.

Enzymes curated in Swiss-Prot (3 proteins, 3 organisms):
- Homo sapiens (Human): ECI1, Enoyl-CoA delta isomerase 1, mitochondrial (P42126; physiological direction left-to-right; curator inference; PMID:26474213, PMID:7818490)
- Mus musculus (Mouse): Eci1, Enoyl-CoA delta isomerase 1, mitochondrial (P42125; physiological direction left-to-right; by similarity)
- Rattus norvegicus (Rat): Eci1, Enoyl-CoA delta isomerase 1, mitochondrial (P23965; physiological direction left-to-right; curator inference; PMID:8218206)

Literature: PMID:10760462, PMID:26474213, PMID:35951481

These participants make up RHEA:84563: (3E,7Z,10Z)-hexadecatrienoyl-CoA = (2E,7Z,10Z)-hexadecatrienoyl-CoA
Gene Ontology function: GO:0004165 delta(3)-delta(2)-enoyl-CoA isomerase activity
Comment: Inferred from experimental evidence in parent RHEA:45228.
Specific form of: a (3E)-enoyl-CoA = a 4-saturated (2E)-enoyl-CoA (RHEA:45228)
